PKD1: pathway-derived functional interactions
Reactome functional interaction network. Organism: Homo sapiens.

PKD1 is functionally linked, without direction, to [same complex, shared input] ARF4, ASAP1, EXOC1, EXOC2, EXOC3, EXOC4, EXOC5, EXOC6, EXOC7, EXOC8, RAB11A, RAB11FIP3, RAB3IP, RAB8A.